Shpk, sedoheptulokinase (Mus musculus)

Lipid-related gene in the LIPID MAPS Proteome Database (LMP000878). Gene ID 74637. UniProt Q9D5J6.

Synonyms: 4930431K22Rik; AI194947; AW260459; Carkl
Alternate names: sedoheptulokinase; SHK; carbohydrate kinase-like protein
Map Location: 11 B4 11
EC Number: 2.7.1.14
Biophysicochemical Properties: Kinetic parameters: KM=0.19 mM for sedoheptulose {ECO:0000269 PubMed:18775706}; Vmax=0.128 nmol/min/mg enzyme (at 30 degrees Celsius) {ECO:0000269 PubMed:18775706};
Catalytic Activity: ATP + sedoheptulose = ADP + sedoheptulose 7- phosphate. {ECO:0000269 PubMed:22682222}.
Function: Acts as a modulator of macrophage activation through control of glucose metabolism. {ECO:0000269 PubMed:18775706, ECO:0000269 PubMed:22682222}.
Induction: Up-regulated by IL-4 and IL-13. Down-regulated by LPS. {ECO:0000269 PubMed:22682222}.
Similarity: Belongs to the FGGY kinase family. {ECO:0000305}.
Subcellular Location: Cytoplasm {ECO:0000269 PubMed:22682222}.
GO function: ATP binding (IEA); sedoheptulokinase activity (IDA)
GO process: carbohydrate metabolic process (IDA); cellular response to interleukin-13 (IDA); cellular response to interleukin-4 (IDA); cellular response to lipopolysaccharide (IDA); pentose-phosphate shunt, non-oxidative branch (IDA); phosphorylation (IDA); regulation of inflammatory response (IDA); regulation of macrophage activation (IDA)
GO component: cytoplasm (IDA)
Domains: Carbohydrate kinase, FGGY, N-terminal; Sedoheptulokinase